Organism: Chlamydia caviae (strain ATCC VR-813 / DSM 19441 / 03DC25 / GPIC) (Chlamydophila caviae)

Member: Apolipoprotein N-acyltransferase, gene lnt (CCA_00087), UniProt Q824Q5, EC 2.3.1.269
  N-terminal S-1,2-diacyl-sn-glyceryl-L-cysteinyl-[lipoprotein] + a glycerophospholipid = N-acyl-S-1,2-diacyl-sn-glyceryl-L-cysteinyl-[lipoprotein] + a 2-acyl-sn-glycero-3-phospholipid + H(+) [RHEA:48228]
  Location: Cell inner membrane; Multi-pass membrane protein
  Evidence for the pathway: by sequence model

Pathway: lipoprotein biosynthesis (N-acyl transfer) (protein modification) in Chlamydia caviae (strain ATCC VR-813 / DSM 19441 / 03DC25 / GPIC) (Chlamydophila caviae).
